MNXR118357: 3,5,7-trimethylquercetagetin 4'-methyltransferase

Reaction: casticin + S-adenosyl-L-homocysteine + H(+) = S-adenosyl-L-methionine + 3',4',5-trihydroxy-3,6,7-trimethoxyflavone
Mass and charge balanced.
Compounds:
- casticin (MNXM103563; chebi:69355), C19H18O8, charge 0, SMILES COC1=C(O)C=C(C2=C(OC)C(=O)C3=C(O)C(OC)=C(OC)C=C3O2)C=C1
- S-adenosyl-L-homocysteine (MNXM1102167; chebi:57856), C14H20N6O5S, charge 0, SMILES NC1=NC=NC2=C1N=CN2[C@@H]1O[C@H](CSCC[C@H]([NH3+])C(=O)[O-])[C@@H](O)[C@H]1O
- H(+) (MNXM1; mnx:PROTON), H, charge 1, SMILES [H+]
- S-adenosyl-L-methionine (MNXM1363767; chebi:59789), C15H23N6O5S, charge 1, SMILES C[S+](CC[C@H]([NH3+])C(=O)[O-])C[C@H]1O[C@@H](N2C=NC3=C2N=CN=C3N)[C@H](O)[C@@H]1O
- 3',4',5-trihydroxy-3,6,7-trimethoxyflavone (MNXM4312; chebi:18016), C18H16O8, charge 0, SMILES COC1=CC2=C(C(=O)C(OC)=C(C3=CC(O)=C(O)C=C3)O2)C(O)=C1OC
EC numbers: 2.1.1

The same reaction in each source database:
- MetaCyc RXN-13855 (3,5,7-trimethylquercetagetin 4'-methyltransferase): S-adenosyl-L-methionine + 3,6,7-trimethylquercetagetin => 3,6,7,4'-tetramethylquercetagetin + S-adenosyl-L-homocysteine + H+
- ModelSEED rxn45475 (3,5,7-trimethylquercetagetin 4'-methyltransferase): S-Adenosyl-L-methionine + 3',4',5-Trihydroxy-3,6,7-trimethoxyflavone = S-Adenosyl-homocysteine + H+ + 3,6,7,4'-tetramethylquercetagetin
